Organism: Bos taurus
Type: enzyme
EC: 2.3.2.23, 2.3.2.24
General function: Involved in ATP binding
Specific function: Accepts ubiquitin from the E1 complex and catalyzes its covalent attachment to other proteins. In vitro catalyzes 'Lys-48'-linked polyubiquitination. Mediates the selective degradation of short-lived and abnormal proteins. Functions in the E6/E6-AP-induced ubiquitination of p53/TP53. Mediates ubiquitination of PEX5 and autoubiquitination of STUB1 and TRAF6. Involved in the signal-induced conjugation and subsequent degradation of NFKBIA, FBXW2-mediated GCM1 ubiquitination and degradation, MDM2-dependent degradation of p53/TP53 and the activation of MAVS in the mitochondria by DDX58/RIG-I in response to viral infection. Essential for viral activation of IRF3.

Associated metabolites:
L-Lysine

Pathways:
P53 Signaling Pathway (SMP0100482); Protein modification; Protein ubiquitination

Protein: Ubiquitin-conjugating enzyme E2 D2 (gene UBE2D2, UniProt Q1RMX2, BMDBP00978)